Inositol phosphate metabolism in Homo sapiens
Subsystem of Human-GEM, a genome-scale metabolic model of Homo sapiens. It holds 93 reactions and 99 genes.

- glucose-6-phosphate → inositol-1-phosphate in the cytosol. inositol-3-phosphate synthase (inositol-1-phosphate) (EC 5.5.1.4), encoded by ISYNA1. PMID 12941308.
- H2O + inositol-1-phosphate → inositol + Pi in the cytosol. 1D-myo-inositol 1-phosphate phosphohydrolase (EC 3.1.3.25), encoded by IMPA1 or IMPA2. PMID 1319157, 2829849, 2906139, 2999094.
- inositol + O2 → glucuronate + H+ + H2O in the cytosol. myo-Inositol:oxygen oxidoreductase (EC 1.13.99.1), encoded by MIOX. PMID 15504367, 2226462, 6822903.
- glucose-6-phosphate → 1D-myo-inositol-3-phosphate in the cytosol. 1D-myo-inositol-3-phosphate lyase (isomerizing) (EC 5.5.1.4), encoded by ISYNA1.
- 1D-myo-inositol-3-phosphate + H2O → inositol + Pi in the cytosol. 1D-myo-inositol 3-phosphate phosphohydrolase (EC 3.1.3.25), encoded by IMPA1 or IMPA2.
- 5-pp-inspP5 + H2O → H+ + myo-inositol-hexakisphosphate + Pi in the nucleus. 5-Diphosphoinositol pentakisphosphate diphosphohydrolase (EC 2.7.4.21), encoded by IP6K2 or PPIP5K2 or IP6K3 or PPIP5K1 or IP6K1.
- 1D-myo-inositol-1,3,4,6-tetrakisphosphate + ATP → 1D-myo-inositol-1,3,4,5,6-pentakisphosphate + ADP + H+ in the nucleus. ATP:1D-myo-inositol-1,3,4,6-tetrakisphosphate 5-phosphotransferase (EC 2.7.1.140), encoded by IPMK.
- 1D-myo-inositol-bisdiphosphate-tetrakisphosphate + 2 H2O → 1D-myo-inositol-1,3,4,5,6-pentakisphosphate + H+ + Pi + PPi in the nucleus. inositol-hexakisphosphate 5-kinase (EC 2.7.4.21), encoded by IP6K2 or PPIP5K2 or IP6K3 or PPIP5K1 or IP6K1.
- 1-phosphatidyl-1D-myo-inositol-4-phosphate + ATP → 1-phosphatidyl-1D-myo-inositol-3,4-bisphosphate + ADP + H+ in the endoplasmic reticulum. Phosphatidylinositol 4-Phosphate 3-Kinase, Endoplasmic Reticulum (EC 2.7.1.68), encoded by PIK3C2B. PMID 9830063.
- H2O + PI pool → 1,2-diacylglycerol-LD-PI pool + H+ + inositol-1-phosphate in the cytosol. phosphoinositide phospholipase C (PI pool) (EC 3.1.4.11), encoded by PLCB4 or PLCH1 or PLCD4 or PLCG1 or PLCB2 or PLCE1 or PLCZ1 or PLCH2 or PLCB3 or PLCD3 or PLCB1 or PLCD1 or PLCG2 or PLCXD2. PMID 11509606, 7356635.
- ATP + PI pool → 1-phosphatidyl-1D-myo-inositol-3-phosphate + ADP + H+ in the cytosol. ATP:1-phosphatidyl-1D-myo-inositol 3-phosphotransferase (EC 2.7.1.137), encoded by PIK3C3.
- 1-phosphatidyl-1D-myo-inositol-3-phosphate + H2O → PI pool + Pi in the cytosol. 1-Phosphatidyl-1D-myo-inositol 3-phosphate 3-phosphohydrolase (EC 3.1.3.64), encoded by MTMR12 or MTM1. PMID 7556092.
- ATP + PI pool → 1-phosphatidyl-1D-myo-inositol-4-phosphate + ADP + H+ in the cytosol. ATP:1-Phosphatidyl-1D-myo-inositol 4-phosphotransferase (EC 2.7.1.67), encoded by PI4K2B or PI4KB or PI4K2A or PI4KA. PMID 7556092.
- 1-phosphatidyl-1D-myo-inositol-4-phosphate + H2O → PI pool + Pi in the cytosol. ATP:1-Phosphatidyl-1D-myo-inositol 4-phosphotransferase (EC 3.1.3.-), encoded by MTMR1 or MTMR2 or MTMR8 or TNS2 or NT5DC3 or FIG4 or CTDSPL2 or PTPRQ or MTMR6 or INPPL1 or PMPCA or INPP5F or SACM1L. PMID 7556092.
- ATP + PI pool → 1-phosphatidyl-1D-myo-inositol-5-phosphate + ADP + H+ in the cytosol. 1-phosphatidylinositol-4-phosphate 5-kinase (PI pool) (EC 2.7.1.68), encoded by PIP5K1B or PIP5K1A or PIP5KL1 or PIP5K1C. PMID 9211928, 10231032, 11493657, 10358929.
- 1-phosphatidyl-1D-myo-inositol-5-phosphate + ATP → ADP + H+ + phosphatidylinositol-4,5-bisphosphate in the cytosol. ATP:1-phosphatidyl-1D-myo-inositol-5-phosphate 4-phosphotransferase (EC 2.7.1.149), encoded by PIP4K2A or PIP4K2C or PIP4K2B. PMID 9356448, 7567999, 11756679, 9295334, 7556092.
- H2O + phosphatidylinositol-4,5-bisphosphate → 1-phosphatidyl-1D-myo-inositol-4-phosphate + Pi in the cytosol. Phosphatidyl-myo-inositol-4,5-bisphosphate 4-phosphohydrolase (EC 3.1.3.36), encoded by SYNJ2 or OCRL or INPP5E or SYNJ1 or INPP5B.
- 1-phosphatidyl-1D-myo-inositol-4-phosphate + ATP → 1-phosphatidyl-1D-myo-inositol-3,4-bisphosphate + ADP + H+ in the cytosol. ATP:1-phosphatidyl-1D-myo-inositol-4-phosphate 3-phosphotransferase (EC 2.7.1.154), encoded by (PIK3C2A and PIK3C2B) or PIK3C2G or PIK3R5.
- 1-phosphatidyl-1D-myo-inositol-3,4-bisphosphate + H2O → 1-phosphatidyl-1D-myo-inositol-3-phosphate + Pi in the cytosol. 1-phosphatidyl-1D-myo-inositol-3,4-bisphosphate 4-phosphohydrolase (EC 3.1.3.66), encoded by INPP4A or INPP4B.
- 1-phosphatidyl-1D-myo-inositol-3-phosphate + ATP → 1-phosphatidyl-myo-inositol-3,5-bisphosphate + ADP + H+ in the cytosol. ATP:1-phosphatidyl-1D-myo-inositol-3-phosphate 5-phosphotransferase (EC 2.7.1.150), encoded by PIKFYVE. PMID 9211928, 10231032, 11493657, 10358929.
- 1-phosphatidyl-myo-inositol-3,5-bisphosphate + H2O → 1-phosphatidyl-1D-myo-inositol-3-phosphate + Pi in the cytosol. 1-phosphatidyl-myo-inositol-3,5-bisphosphate hydrolysis (EC 3.1.3.-), encoded by MTMR7 or MTMR1 or MTMR2 or MTMR8 or TNS2 or NT5DC3 or FIG4 or SGPP1 or CTDSPL2 or PTPRQ or MTMR6 or DUSP11 or MTMR14 or INPPL1 or PMPCA or INPP5F or ASB12 or PLPP6 or SACM1L or MDP1.
- 1-phosphatidyl-1D-myo-inositol-3-phosphate + ATP → 1-phosphatidyl-1D-myo-inositol-3,4-bisphosphate + ADP + H+ in the cytosol. 1-phosphatidylinositol-4-phosphate 5-kinase (1-phosphatidyl-1D-myo-inositol-3-phosphate to 1-phosphatidyl-1D-myo-inositol-3,4-bisphosphate) (EC 2.7.1.68), encoded by PIP5K1B or PIP5K1A or PIP5KL1 or PIP5K1C.
- 1-phosphatidyl-1D-myo-inositol-3,4-bisphosphate + H2O → 1-phosphatidyl-1D-myo-inositol-4-phosphate + Pi in the cytosol. 1-Phosphatidyl-1D-myo-inositol 3,4-bisphosphate 3-phosphohydrolase (EC 3.1.3.67), encoded by TPTE2 or PTEN.
- 1-phosphatidyl-1D-myo-inositol-4-phosphate + ATP → ADP + H+ + phosphatidylinositol-4,5-bisphosphate in the cytosol. ATP:1-phosphatidyl-1D-myo-inositol-4-phosphate 5-phosphotransferase (EC 2.7.1.68), encoded by PIP5K1B or PIP5K1A or PIP5KL1 or PIP5K1C.
- H2O + phosphatidylinositol-4,5-bisphosphate → 1-phosphatidyl-1D-myo-inositol-5-phosphate + Pi in the cytosol. 1-phosphatidyl-1D-myo-inositol-4,5-bisphosphate 4-phosphohydrolase (EC 3.1.3.78), encoded by PIP4P2 or PIP4P1.
- 1-phosphatidyl-1D-myo-inositol-5-phosphate + H2O → PI pool + Pi in the cytosol. phosphatidylinositol-3,4,5-trisphosphate 3-phosphatase (1-phosphatidyl-1D-myo-inositol-5-phosphate) (EC 3.1.3.67), encoded by TPTE2 or PTEN. PMID 7556092, 9367831.
- 1-phosphatidyl-1D-myo-inositol-5-phosphate + ATP → 1-phosphatidyl-myo-inositol-3,5-bisphosphate + ADP + H+ in the cytosol. phosphatidylinositol 3-kinase (1-phosphatidyl-1D-myo-inositol-5-phosphate to 1-phosphatidyl-myo-inositol-3,5-bisphosphate) (EC 2.7.1.137), encoded by PIK3C3. PMID 9211928, 9043658, 11493657, 10358929.
- 1-phosphatidyl-1D-myo-inositol-5-phosphate + ATP → ADP + H+ + phosphatidylinositol-3,5-bisphosphate in the cytosol. phosphatidylinositol 3-kinase (1-phosphatidyl-1D-myo-inositol-5-phosphate to phosphatidylinositol-3,5-bisphosphate) (EC 2.7.1.137), encoded by PIK3C3.
- H2O + phosphatidylinositol-3,5-bisphosphate → 1-phosphatidyl-1D-myo-inositol-5-phosphate + Pi in the cytosol. phosphatidylinositol-3,5-bisphosphate hydrolysis (EC 3.1.3.-), encoded by MTMR7 or PHPT1 or MTMR1 or MTMR2 or MTMR8 or TNS2 or NT5DC3 or FIG4 or NT5C or CTDSPL2 or PTPRQ or MTMR6 or MTMR14 or INPPL1 or PMPCA or INPP5F or NT5M or PLPP6 or SACM1L or MDP1. PMID 7556092.
- ATP + phosphatidylinositol-3,5-bisphosphate → ADP + H+ + phosphatidylinositol-3,4,5-trisphosphate in the cytosol. 1-phosphatidylinositol-4-phosphate 5-kinase (phosphatidylinositol-3,5-bisphosphate) (EC 2.7.1.68), encoded by PIP5K1A or PIP5KL1 or PIP5K1C. PMID 9211928, 10231032, 11493657, 10358929.
- H2O + phosphatidylinositol-3,4,5-trisphosphate → phosphatidylinositol-4,5-bisphosphate + Pi in the cytosol. Phosphatidylinositol-3,4,5-trisphosphate 3-phosphohydrolase (EC 3.1.3.67), encoded by TPTE2 or PTEN.
- ATP + phosphatidylinositol-4,5-bisphosphate → ADP + H+ + phosphatidylinositol-3,4,5-trisphosphate in the cytosol. ATP:1-phosphatidyl-1D-myo-inositol-4,5-bisphosphate 3-phosphotransferase (EC 2.7.1.153), encoded by (PIK3CA and PIK3R1) or PIK3CB or PIK3R2 or PIK3CG or PIK3R3 or PIK3R5 or PIK3CD.
- H2O + phosphatidylinositol-3,4,5-trisphosphate → 1-phosphatidyl-1D-myo-inositol-3,4-bisphosphate + Pi in the cytosol. 1-phosphatidyl-1D-myo-inositol-3,4,5-trisphosphate 5-phosphohydrolase (EC 3.1.3.-), encoded by MTMR7 or MTMR2 or MTMR8 or TNS2 or NT5DC3 or FIG4 or CTDSPL2 or PTPRQ or MTMR6 or INPPL1 or INPP5F or ASB12 or PLPP6 or SACM1L or MDP1. PMID 7556092.
- 1-phosphatidyl-1D-myo-inositol-3,4-bisphosphate + ATP → ADP + H+ + phosphatidylinositol-3,4,5-trisphosphate in the cytosol. 1-phosphatidylinositol-4-phosphate 5-kinase (1-phosphatidyl-1D-myo-inositol-3,4-bisphosphate) (EC 2.7.1.68), encoded by PIP5K1B or PIP5K1A or PIP5KL1 or PIP5K1C. PMID 9211928, 10231032, 11493657, 10358929.
- H2O + phosphatidylinositol-3,4,5-trisphosphate → phosphatidylinositol-3,5-bisphosphate + Pi in the cytosol. phosphatidylinositol-3,4,5-trisphosphate 3-phosphatase to phosphatidylinositol-3,5-bisphosphate (EC 3.1.3.67), encoded by TPTE2 or PTEN. PMID 7556092.
- H2O + phosphatidylinositol-4,5-bisphosphate → 1,2-diacylglycerol-LD-PI pool + D-myo-inositol-1,4,5-trisphosphate + H+ in the cytosol. 1-Phosphatidyl-1D-myo-inositol-4,5-bisphosphate inositoltrisphosphohydrolase (EC 3.1.4.11), encoded by PLCB4 or PLCH1 or PLCD4 or PLCG1 or PLCB2 or PLCE1 or PLCZ1 or PLCH2 or PLCB3 or PLCD3 or PLCB1 or PLCD1 or PLCG2 or PLCXD2.
- D-myo-inositol-1,4,5-trisphosphate + H2O → 1D-myo-inositol-1,4-bisphosphate + Pi in the cytosol. D-myo-Inositol-1,4,5-trisphosphate 5-phosphohydrolase (EC 3.1.3.56), encoded by INPP5A or INPP5K or INPP5J.
- 1D-myo-inositol-1,4-bisphosphate + H2O → 1D-myo-inositol-4-phosphate + Pi in the cytosol. D-myo-Inositol-1,4-bisphosphate 1-phosphohydrolase (EC 3.1.3.57), encoded by INPP1.
- 1D-myo-inositol-4-phosphate + H2O → inositol + Pi in the cytosol. 1D-myo-inositol 4-phosphate phosphohydrolase (EC 3.1.3.25), encoded by IMPA1 or IMPA2.
- 1D-myo-inositol-1,4-bisphosphate + H2O → inositol-1-phosphate + Pi in the cytosol. 1D-myo-inositol-1,4-bisphosphate hydrolysis, no gene assigned.
- ATP + D-myo-inositol-1,4,5-trisphosphate → 1D-myo-inositol-1,3,4,5-tetrakisphosphate + ADP + H+ in the cytosol. ATP:1D-myo-inositol-1,4,5-trisphosphate 3-phosphotransferase (EC 2.7.1.127), encoded by ITPKC or ITPKA or ITPKB.
- 1D-myo-inositol-1,3,4,5-tetrakisphosphate + H2O → D-myo-inositol-1,4,5-trisphosphate + Pi in the cytosol. D-myo-Inositol 1,3,4,5-tetrakisphosphate 3-phosphohydrolase (EC 3.1.3.62), encoded by MINPP1.
- ATP + D-myo-inositol-1,4,5-trisphosphate → 1D-myo-inositol-1,4,5,6-tetrakisphosphate + ADP + H+ in the cytosol. ATP:1D-myo-inositol-1,4,5-trisphosphate 6-phosphotransferase (EC 2.7.1.151), encoded by IPMK.
- 1D-myo-inositol-1,4,5,6-tetrakisphosphate + ATP → 1D-myo-inositol-1,3,4,5,6-pentakisphosphate + ADP + H+ in the cytosol. ATP:1D-myo-inositol-1,4,5,6-tetrakisphosphate 3-phosphotransferase (EC 2.7.1.151), encoded by IPMK.
- 1D-myo-inositol-1,3,4,5,6-pentakisphosphate + ADP + H+ ⇌ 1D-myo-inositol-3,4,5,6-tetrakisphosphate + ATP in the cytosol. ATP:1D-myo-inositol-3,4,5,6-tetrakisphosphate 1-phosphotransferase (EC 2.7.1.134), encoded by ITPK1.
- 1D-myo-inositol-1,3,4,5,6-pentakisphosphate + ATP → ADP + H+ + myo-inositol-hexakisphosphate in the cytosol. ATP:1D-myo-inositol 1,3,4,5,6-pentakisphosphate 2-phosphotransferase (EC 2.7.1.158), encoded by IPPK.
- ATP + myo-inositol-hexakisphosphate → 5-pp-inspP5 + ADP in the cytosol. ATP:1D-myo-inositol-hexakisphosphate 5-phosphotransferase (EC 2.7.4.21), encoded by IP6K2 or PPIP5K2 or IP6K3 or PPIP5K1 or IP6K1.
- 5-pp-inspP5 + H2O → H+ + myo-inositol-hexakisphosphate + Pi in the cytosol. 5-Diphosphoinositol pentakisphosphate diphosphohydrolase (EC 3.6.1.52), encoded by NUDT10 or NUDT4 or NUDT11 or NUDT3.
- 5-pp-inspP5 + ATP → 1D-myo-inositol-bisdiphosphate-tetrakisphosphate + ADP in the cytosol. ATP:1D-myo-inositol-5-diphosphate-pentakisphosphate phosphotransferase (EC 2.7.4.24), encoded by PPIP5K2 or PPIP5K1.
- 1D-myo-inositol-bisdiphosphate-tetrakisphosphate + 2 H2O → 1D-myo-inositol-1,3,4,5,6-pentakisphosphate + H+ + Pi + PPi in the cytosol. inositol-hexakisphosphate 5-kinase (EC 2.7.4.21), encoded by IP6K2 or PPIP5K2 or IP6K3 or PPIP5K1 or IP6K1.
- 1D-myo-inositol-1,3,4,5,6-pentakisphosphate + H2O → 1D-myo-inositol-1,4,5,6-tetrakisphosphate + Pi in the cytosol. multiple inositol-polyphosphate phosphatase (1D-myo-inositol-1,3,4,5,6-pentakisphosphate) (EC 3.1.3.62), encoded by MINPP1 or PTEN. MINPP1 is in the ER lumen (UniProt Q9UNW1); the reaction stays in the cytosol, as MAR06564.
- 1D-myo-inositol-1,4,5,6-tetrakisphosphate + H2O → D-myo-inositol-1,4,5-trisphosphate + Pi in the cytosol. 1D-myo-inositol-1,4,5,6-tetrakisphosphate hydrolysis, no gene assigned.
- 1D-myo-inositol-1,3,4,5-tetrakisphosphate + H2O → 1D-myo-inositol-1,3,4-trisphosphate + Pi in the cytosol. D-myo-Inositol 1,3,4,5-tetrakisphosphate 5-phosphohydrolase (EC 3.1.3.56, 3.1.3.86), encoded by INPP5A or INPP5K or INPP5D or INPP5J.
- 1D-myo-inositol-1,3,4-trisphosphate + ATP → 1D-myo-inositol-1,3,4,5-tetrakisphosphate + ADP + H+ in the cytosol. ATP:1D-myo-inositol-1,3,4-trisphosphate 5-phosphotransferase (EC 2.7.1.159), encoded by ITPK1.
- 1D-myo-inositol-1,3,4-trisphosphate + ATP → 1D-myo-inositol-1,3,4,6-tetrakisphosphate + ADP + H+ in the cytosol. ATP:1D-myo-inositol-1,3,4-trisphosphate 6-phosphotransferase (EC 2.7.1.159), encoded by ITPK1.
- 1D-myo-inositol-1,3,4,6-tetrakisphosphate + ATP → 1D-myo-inositol-1,3,4,5,6-pentakisphosphate + ADP + H+ in the cytosol. ATP:1D-myo-inositol-1,3,4,6-tetrakisphosphate 5-phosphotransferase (EC 2.7.1.140), encoded by IPMK.
- 1D-myo-inositol-1,3,4-trisphosphate + H2O → 1D-myo-inositol-3,4-bisphosphate + Pi in the cytosol. D-myo-Inositol 1,3,4-trisphosphate 1-phosphohydrolase (EC 3.1.3.57), encoded by INPP1.
- 1D-myo-inositol-3,4-bisphosphate + H2O → 1D-myo-inositol-3-phosphate + Pi in the cytosol. D-myo-Inositol-3,4-bisphosphate 4-phosphohydrolase (EC 3.1.3.66), encoded by INPP4A or INPP4B.
- 1D-myo-inositol-1,3,4-trisphosphate + H2O → inositol-1,3-bisphosphate + Pi in the cytosol. 1D-myo-inositol-1,3,4-trisphosphate hydrolysis, no gene assigned.
- H2O + inositol-1,3-bisphosphate → inositol-1-phosphate + Pi in the cytosol. D-myo-Inositol-1,3-bisphosphate 3-phosphohydrolase (EC 3.1.3.64), encoded by MTM1.
- 1-phosphatidyl-1D-myo-inositol-4-phosphate + H2O → 1,2-diacylglycerol-LD-PI pool + 1D-myo-inositol-1,4-bisphosphate + H+ in the cytosol. phosphoinositide phospholipase C (1-phosphatidyl-1D-myo-inositol-4-phosphate) (EC 3.1.4.11), encoded by PLCB4 or PLCH1 or PLCD4 or PLCG1 or PLCB2 or PLCE1 or PLCZ1 or PLCH2 or PLCB3 or PLCD3 or PLCB1 or PLCD1 or PLCG2 or PLCXD2.
- 1-phosphatidyl-1D-myo-inositol-3-phosphate + ATP → ADP + H+ + phosphatidylinositol-3,5-bisphosphate in the cytosol. 1-phosphatidylinositol-4-phosphate 5-kinase (1-phosphatidyl-1D-myo-inositol-3-phosphate to phosphatidylinositol-3,5-bisphosphate) (EC 2.7.1.68), encoded by PIP5K1B or PIP5K1A or PIP5KL1 or PIP5K1C.
- ATP + PI pool → 1-phosphatidyl-1D-myo-inositol-5-phosphate + ADP + H+ in the Golgi apparatus. 1-phosphatidylinositol-4-phosphate 5-kinase (PI pool) (EC 2.7.1.68), encoded by PIP5K1B or PIP5K1A or PIP5KL1 or PIP5K1C. PMID 9211928, 10231032, 11493657, 10358929.
- 1-phosphatidyl-1D-myo-inositol-5-phosphate + H2O → PI pool + Pi in the Golgi apparatus. phosphatidylinositol-3,4,5-trisphosphate 3-phosphatase (1-phosphatidyl-1D-myo-inositol-5-phosphate) (EC 3.1.3.67), encoded by TPTE2 or PTEN. PMID 7556092, 9367831.
- 1-phosphatidyl-1D-myo-inositol-5-phosphate + ATP → 1-phosphatidyl-myo-inositol-3,5-bisphosphate + ADP + H+ in the Golgi apparatus. phosphatidylinositol 3-kinase (1-phosphatidyl-1D-myo-inositol-5-phosphate to 1-phosphatidyl-myo-inositol-3,5-bisphosphate) (EC 2.7.1.137), encoded by PIK3C3. PMID 9211928, 9043658, 11493657, 10358929.
- ATP + PI pool → 1-phosphatidyl-1D-myo-inositol-5-phosphate + ADP + H+ in the endoplasmic reticulum. 1-phosphatidylinositol-4-phosphate 5-kinase (PI pool) (EC 2.7.1.68), encoded by PIP5K1B or PIP5K1A or PIP5KL1 or PIP5K1C. PMID 9211928, 10231032, 11493657, 10358929.
- 1-phosphatidyl-1D-myo-inositol-5-phosphate + H2O → PI pool + Pi in the endoplasmic reticulum. phosphatidylinositol-3,4,5-trisphosphate 3-phosphatase (1-phosphatidyl-1D-myo-inositol-5-phosphate) (EC 3.1.3.67), encoded by TPTE2 or PTEN. PMID 7556092, 9367831.
- ATP + PI pool → 1-phosphatidyl-1D-myo-inositol-3-phosphate + ADP + H+ in the endoplasmic reticulum. ATP:1-phosphatidyl-1D-myo-inositol 3-phosphotransferase (EC 2.7.1.154), encoded by (PIK3C2A and PIK3C2B) or PIK3C2G.
- 1-phosphatidyl-1D-myo-inositol-5-phosphate + ATP → 1-phosphatidyl-myo-inositol-3,5-bisphosphate + ADP + H+ in the endoplasmic reticulum. phosphatidylinositol 3-kinase (1-phosphatidyl-1D-myo-inositol-5-phosphate to 1-phosphatidyl-myo-inositol-3,5-bisphosphate) (EC 2.7.1.137), encoded by PIK3C3. PMID 9211928, 9043658, 11493657, 10358929.
- 1-phosphatidyl-1D-myo-inositol-5-phosphate + ATP → ADP + H+ + phosphatidylinositol-3,5-bisphosphate in the endoplasmic reticulum. phosphatidylinositol-4-phosphate 3-kinase (EC 2.7.1.154), encoded by (PIK3C2A and PIK3C2B) or PIK3C2G.
- 1D-myo-inositol-1,3,4,5-tetrakisphosphate + ATP → 1D-myo-inositol-1,3,4,5,6-pentakisphosphate + ADP + H+ in the nucleus. inositol polyphosphate multikinase (1D-myo-inositol-1,3,4,5-tetrakisphosphate) (EC 2.7.1.151), encoded by IPMK.
- 1D-myo-inositol-1,4,5,6-tetrakisphosphate + ATP → 1D-myo-inositol-1,3,4,5,6-pentakisphosphate + ADP + H+ in the nucleus. ATP:1D-myo-inositol-1,4,5,6-tetrakisphosphate 3-phosphotransferase (EC 2.7.1.151), encoded by IPMK.
- ATP + D-myo-inositol-1,4,5-trisphosphate → 1D-myo-inositol-1,4,5,6-tetrakisphosphate + ADP + H+ in the nucleus. ATP:1D-myo-inositol-1,4,5-trisphosphate 6-phosphotransferase (EC 2.7.1.151), encoded by IPMK.
- ATP + D-myo-inositol-1,4,5-trisphosphate → 1D-myo-inositol-1,3,4,5-tetrakisphosphate + ADP + H+ in the nucleus. ATP:1D-myo-inositol-1,4,5-trisphosphate 3-phosphotransferase (EC 2.7.1.151), encoded by IPMK.
- H2O + phosphatidylinositol-3,4,5-trisphosphate → phosphatidylinositol-4,5-bisphosphate + Pi in the nucleus. Phosphatidylinositol-3,4,5-trisphosphate 3-phosphohydrolase (EC 3.1.3.67), encoded by PTEN.
- ATP + phosphatidylinositol-4,5-bisphosphate → ADP + H+ + phosphatidylinositol-3,4,5-trisphosphate in the nucleus. ATP:1-phosphatidyl-1D-myo-inositol-4,5-bisphosphate 3-phosphotransferase (EC 2.7.1.153), encoded by PIK3CB or PIK3CG or PIK3CA or PIK3CD.
- H2O + phosphatidylinositol-3,4,5-trisphosphate → 1-phosphatidyl-1D-myo-inositol-3,4-bisphosphate + Pi in the nucleus. 1-phosphatidyl-1D-myo-inositol-3,4,5-trisphosphate 5-phosphohydrolase (EC 3.1.3.36, 3.1.3.86), encoded by INPPL1 or INPP5D.
- 1-phosphatidyl-1D-myo-inositol-3,4-bisphosphate + H2O → 1-phosphatidyl-1D-myo-inositol-4-phosphate + Pi in the nucleus. 1-Phosphatidyl-1D-myo-inositol 3,4-bisphosphate 3-phosphohydrolase (EC 3.1.3.64), encoded by MTM1.
- 1-phosphatidyl-1D-myo-inositol-4-phosphate + ATP → 1-phosphatidyl-1D-myo-inositol-3,4-bisphosphate + ADP + H+ in the nucleus. ATP:1-phosphatidyl-1D-myo-inositol-4-phosphate 3-phosphotransferase (EC 2.7.1.154), encoded by (PIK3C2A and PIK3C2B) or PIK3C2G.
- 1-phosphatidyl-1D-myo-inositol-3,4-bisphosphate + H2O → 1-phosphatidyl-1D-myo-inositol-3-phosphate + Pi in the nucleus. 1-phosphatidyl-1D-myo-inositol-3,4-bisphosphate 4-phosphohydrolase (EC 3.1.3.66), encoded by INPP4A or INPP4B.
- 1-phosphatidyl-1D-myo-inositol-3-phosphate + H2O → PI pool + Pi in the nucleus. 1-Phosphatidyl-1D-myo-inositol 3-phosphate 3-phosphohydrolase (EC 3.1.3.64, 3.1.3.67), encoded by MTM1.
- ATP + PI pool → 1-phosphatidyl-1D-myo-inositol-3-phosphate + ADP + H+ in the nucleus. ATP:1-phosphatidyl-1D-myo-inositol 3-phosphotransferase (EC 2.7.1.137), encoded by PIK3C3.
- 1-phosphatidyl-1D-myo-inositol-3-phosphate + ATP → 1-phosphatidyl-1D-myo-inositol-3,4-bisphosphate + ADP + H+ in the nucleus. 1-phosphatidyl-1D-myo-inositol-3-phosphate phosphorylation (EC 2.7.1.68), encoded by PIP5K1B or PIP5K1A or PIP5KL1 or PIP5K1C.
- 1-phosphatidyl-1D-myo-inositol-3,4-bisphosphate + ATP → ADP + H+ + phosphatidylinositol-3,4,5-trisphosphate in the nucleus. 1-phosphatidyl-1D-myo-inositol-3,4-bisphosphate phosphorylation (EC 2.7.1.68), encoded by PIP5K1B or PIP5K1A or PIP5KL1.
- ATP + PI pool → 1-phosphatidyl-1D-myo-inositol-4-phosphate + ADP + H+ in the nucleus. ATP:1-Phosphatidyl-1D-myo-inositol 4-phosphotransferase (EC 2.7.1.67), encoded by PI4K2B or PI4KB or PI4K2A or PI4KA.
- 1-phosphatidyl-1D-myo-inositol-4-phosphate + H2O → PI pool + Pi in the nucleus. ATP:1-Phosphatidyl-1D-myo-inositol 4-phosphotransferase (EC 3.1.3.-), no gene assigned.
- ATP + PI pool → 1-phosphatidyl-1D-myo-inositol-5-phosphate + ADP + H+ in the nucleus. PI pool phosphorylation (EC 2.7.1.68), encoded by PIP5K1B or PIP5K1A or PIP5KL1 or PIP5K1C.
- 1-phosphatidyl-1D-myo-inositol-5-phosphate + ATP → ADP + H+ + phosphatidylinositol-4,5-bisphosphate in the nucleus. ATP:1-phosphatidyl-1D-myo-inositol-5-phosphate 4-phosphotransferase (EC 2.7.1.149), encoded by PIP4K2A or PIP4K2C or PIP4K2B.
- H2O + phosphatidylinositol-4,5-bisphosphate → 1-phosphatidyl-1D-myo-inositol-4-phosphate + Pi in the nucleus. Phosphatidyl-myo-inositol-4,5-bisphosphate 4-phosphohydrolase (EC 3.1.3.36), encoded by SYNJ2 or OCRL or INPP5E or SYNJ1 or INPP5B.
- 1-phosphatidyl-1D-myo-inositol-4-phosphate + ATP → ADP + H+ + phosphatidylinositol-4,5-bisphosphate in the nucleus. ATP:1-phosphatidyl-1D-myo-inositol-4-phosphate 5-phosphotransferase (EC 2.7.1.68), encoded by PIP5K1B or PIP5K1A or PIP5KL1 or PIP5K1C.
- H2O + phosphatidylinositol-4,5-bisphosphate → 1,2-diacylglycerol-LD-PI pool + D-myo-inositol-1,4,5-trisphosphate + H+ in the nucleus. 1-Phosphatidyl-1D-myo-inositol-4,5-bisphosphate inositoltrisphosphohydrolase (EC 3.1.4.11), encoded by PLCB4 or PLCD4 or PLCG1 or PLCB2 or PLCE1 or PLCZ1 or PLCB3 or PLCD3 or PLCB1 or PLCD1 or PLCG2.
- 1-phosphatidyl-1D-myo-inositol-4-phosphate + H2O → 1,2-diacylglycerol-LD-PI pool + 1D-myo-inositol-1,4-bisphosphate + H+ in the nucleus. phospholipase C beta (1-phosphatidyl-1D-myo-inositol-4-phosphate) (EC 3.1.4.11), encoded by PLCB1.
- H2O + PI pool → 1,2-diacylglycerol-LD-PI pool + H+ + inositol-1-phosphate in the nucleus. phospholipase C beta (PI pool) (EC 3.1.4.11), encoded by PLCB1.

Genes: PLCB4, PLCH1, PLCD4, PLCG1, PLCB2, PLCE1, PLCZ1, PLCH2, PLCB3, PLCD3, PLCB1, PLCD1, PLCG2, PLCXD2, ISYNA1, MIOX, IMPA1, IMPA2, PIK3C3, MTMR12, MTM1, PIKFYVE, MTMR7, MTMR1, MTMR2, MTMR8, TNS2, NT5DC3, FIG4, SGPP1, CTDSPL2, PTPRQ, MTMR6, DUSP11, MTMR14, INPPL1, PMPCA, INPP5F, ASB12, PLPP6, SACM1L, MDP1, PI4K2B, PI4KB, PI4K2A, PI4KA, PIK3C2A, PIK3C2B, PIK3C2G, PIK3R5, INPP4A, INPP4B, TPTE2, PTEN, PIP5K1B, PIP5K1A, PIP5KL1, PIP5K1C, SYNJ2, OCRL, INPP5E, SYNJ1, INPP5B, PIP4P2, PIP4P1, PIP4K2A, PIP4K2C, PIP4K2B, PIK3CA, PIK3R1, PIK3CB, PIK3R2, PIK3CG, PIK3R3, PIK3CD, INPP5A, INPP5K, INPP5J, INPP1, ITPKC, ITPKA, ITPKB, MINPP1, INPP5D, ITPK1, IPMK, IPPK, PHPT1, NT5C, NT5M, IP6K2, PPIP5K2, IP6K3, PPIP5K1, IP6K1, NUDT10, NUDT4, NUDT11, NUDT3